MNXR123412: reaction in the MetaNetX namespace

Reaction: a pseudouridine35 in tRNA (MNXM166826) = a uridine35 in tRNA (MNXM166836)
Mass and charge balanced.
EC numbers: 5.4.99

The same reaction in each source database:
- MetaCyc RXN0-7253: a uridine35 in tRNA => a pseudouridine35 in tRNA
